Peptidoglycan biosynthesis in Bacillus anthracis (strain CDC 684 / NRRL 3495)

Class: Cell wall biogenesis

Member: D-alanine--D-alanine ligase, gene ddl (BAMEG_1985), UniProt C3LHM9, EC 6.3.2.4
  2 D-alanine + ATP = D-alanyl-D-alanine + ADP + phosphate + H(+) [RHEA:11224]
  Cofactors: Mg(2+), Mn(2+)
  Location: Cytoplasm
  Evidence for the pathway: by sequence model
Member: Phospho-N-acetylmuramoyl-pentapeptide-transferase, gene mraY (BAMEG_0575), UniProt C3L712, EC 2.7.8.13
  UDP-N-acetyl-alpha-D-muramoyl-L-alanyl-gamma-D-glutamyl-meso-2,6-diaminopimeloyl-D-alanyl-D-alanine + di-trans,octa-cis-undecaprenyl phosphate = di-trans,octa-cis-undecaprenyl diphospho-N-acetyl-alpha-D-muramoyl-L-alanyl-D-glutamyl-meso-2,6-diaminopimeloyl-D-alanyl-D-alanine + UMP [RHEA:28386]
  Cofactors: Mg(2+)
  Location: Cell membrane; Multi-pass membrane protein
  Evidence for the pathway: by sequence model
Member: UDP-N-acetylmuramate--L-alanine ligase, gene murC (BAMEG_4969), UniProt C3L9Z3, EC 6.3.2.8
  UDP-N-acetyl-alpha-D-muramate + L-alanine + ATP = UDP-N-acetyl-alpha-D-muramoyl-L-alanine + ADP + phosphate + H(+) [RHEA:23372]
  Location: Cytoplasm
  Evidence for the pathway: by sequence model
Member: UDP-N-acetylmuramoylalanine--D-glutamate ligase, gene murD (BAMEG_0576), UniProt C3L713, EC 6.3.2.9
  UDP-N-acetyl-alpha-D-muramoyl-L-alanine + D-glutamate + ATP = UDP-N-acetyl-alpha-D-muramoyl-L-alanyl-D-glutamate + ADP + phosphate + H(+) [RHEA:16429]
  Location: Cytoplasm
  Evidence for the pathway: by sequence model
